Reaction: H+ + NADPH + 1-Phenyl-1,2-propanedione <-> Unknown + NADP+ (SABIO-RK)

Canis familiaris: trans-1,2-dihydrobenzene-1,2-diol dehydrogenase (EC 1.3.1.20), DHDH (Q9TV68). Source: Purification and characterization of dimeric dihydrodiol dehydrogenase from dog liver (PMID 7852295).
  - NADPH + H+ + 1-Phenyl-1,2-propanedione => NADP+ + Unknown; tissue liver; rate law Michaelis-Menten; pH 7.5, 25 °C; Km(1-Phenyl-1,2-propanedione) 0.00012 M, concentration(NADPH) 0.0001 M, Vmax/Km(1-Phenyl-1,2-propanedione) 0.7667 l g^-1 s^-1, Vmax 9.233e-05 mol s^-1 g^-1
Cavia porcellus: L-xylulose reductase (EC 1.1.1.10), DCXR (Q920N9). Source: Molecular characterization of mammalian dicarbonyl/L-xylulose reductase and its localization in kidney (PMID 11882650).
  - 1-Phenyl-1,2-propanedione + H+ + NADPH => Unknown + NADP+; tissue kidney; recombinant; pH 7, 25 °C; kcat 23 s^-1, Km(1-Phenyl-1,2-propanedione) 7.4e-05 M, kcat/Km(1-Phenyl-1,2-propanedione) 3.11e+05 M^-1 s^-1
Homo sapiens: With NAD(+) or NADP(+) as acceptor (EC 1.1.1), DHRS2 (Q13268). Source: Hep27, a member of the short-chain dehydrogenase/reductase family, is an NADPH-dependent dicarbonyl reductase expressed in vascular endothelial tissue (PMID 16685466).
  - NADPH + H+ + 1-Phenyl-1,2-propanedione => Unknown + NADP+; tissue Hep-G2 cell; rate law Michaelis-Menten; recombinant; pH 6.5, 25 °C; concentration(NADPH) 0.0002 M, kcat 0.2533 ± 0.025 s^-1, kcat/Km(1-Phenyl-1,2-propanedione) 833.3 M^-1 s^-1, concentration(1-Phenyl-1,2-propanedione) 0 to 0.002 M, Km(1-Phenyl-1,2-propanedione) 0.0003 ± 4e-05 M
Homo sapiens: L-xylulose reductase (EC 1.1.1.10), DCXR (Q7Z4W1). Source: Molecular characterization of mammalian dicarbonyl/L-xylulose reductase and its localization in kidney (PMID 11882650).
  - 1-Phenyl-1,2-propanedione + H+ + NADPH => Unknown + NADP+; tissue kidney; recombinant; pH 7, 25 °C; kcat/Km(1-Phenyl-1,2-propanedione) 1.05e+05 M^-1 s^-1, Km(1-Phenyl-1,2-propanedione) 7.4e-06 M, kcat 0.78 s^-1
Mesocricetus auratus: L-xylulose reductase (EC 1.1.1.10), DCXR (Q91XV4). Source: Molecular characterization of mammalian dicarbonyl/L-xylulose reductase and its localization in kidney (PMID 11882650).
  - NADPH + 1-Phenyl-1,2-propanedione + H+ => NADP+ + Unknown; tissue kidney; recombinant; pH 7, 25 °C; kcat 39 s^-1, kcat/Km(1-Phenyl-1,2-propanedione) 3.25e+05 M^-1 s^-1, Km(1-Phenyl-1,2-propanedione) 0.00012 M
Mus musculus: L-xylulose reductase (EC 1.1.1.10), Dcxr (Q91X52). Source: Molecular characterization of mammalian dicarbonyl/L-xylulose reductase and its localization in kidney (PMID 11882650).
  - H+ + 1-Phenyl-1,2-propanedione + NADPH => Unknown + NADP+; tissue kidney; recombinant; pH 7, 25 °C; kcat/Km(1-Phenyl-1,2-propanedione) 4.9e+04 M^-1 s^-1, kcat 21 s^-1, Km(1-Phenyl-1,2-propanedione) 0.00043 M
Mus musculus: 3alpha-hydroxysteroid dehydrogenase (B-specific) (EC 1.1.1.50). Source: Purification and characterization of NADP+-dependent 3 alpha-hydroxysteroid dehydrogenase from mouse liver cytosol (PMID 3170514).
  - H+ + NADPH + 1-Phenyl-1,2-propanedione => NADP+ + Unknown; tissue liver; rate law Michaelis-Menten; pH 7, 25 °C; Km(1-Phenyl-1,2-propanedione) 0.00041 M, Vmax 3.117e-05 mol s^-1 g^-1, concentration(NADPH) 7.5e-05 M, Vmax/Km(1-Phenyl-1,2-propanedione) 0.076 katal M^-1 g^-1
Rattus norvegicus: L-xylulose reductase (EC 1.1.1.10), Dcxr (Q920P0). Source: Molecular characterization of mammalian dicarbonyl/L-xylulose reductase and its localization in kidney (PMID 11882650).
  - H+ + 1-Phenyl-1,2-propanedione + NADPH => NADP+ + Unknown; tissue kidney; recombinant; pH 7, 25 °C; kcat/Km(1-Phenyl-1,2-propanedione) 1.15e+05 M^-1 s^-1, kcat 45 s^-1, Km(1-Phenyl-1,2-propanedione) 0.00039 M
Rattus norvegicus: sepiapterin reductase (EC 1.1.1.153), Spr (P18297). Source: Carbonyl reductase activity of sepiapterin reductase from rat erythrocytes (PMID 3904835).
  - NADPH + 1-Phenyl-1,2-propanedione + H+ => NADP+ + Unknown; tissue erythrocyte; rate law Michaelis-Menten; pH 6.4, 25 °C; Km(1-Phenyl-1,2-propanedione) 2.11e-05 ± 1e-06 M, Vmax 0.000575 ± 1.167e-05 mol s^-1 g^-1, concentration(NADPH) 0.0001 M, Vmax/Km(1-Phenyl-1,2-propanedione) 27.33 l g^-1 s^-1
  - H+ + NADPH + 1-Phenyl-1,2-propanedione => NADP+ + Unknown; tissue erythrocyte; rate law Michaelis-Menten; pH 6.4, 25 °C; concentration(1-Phenyl-1,2-propanedione) 0.0001 M, Vmax 0.000575 ± 1.167e-05 mol s^-1 g^-1, Km(NADPH) 1.49e-06 ± 5.8e-07 M
  - NADPH + 1-Phenyl-1,2-propanedione + H+ => NADP+ + Unknown; tissue erythrocyte; inhibited by Pyrazole; concentration(NADPH) 0.0001 M, IC50(Pyrazole) 0.002 M, concentration(1-Phenyl-1,2-propanedione) 5e-05 M
  - H+ + NADPH + 1-Phenyl-1,2-propanedione => NADP+ + Unknown; tissue erythrocyte; inhibited by Phenobarbital; concentration(1-Phenyl-1,2-propanedione) 5e-05 M, concentration(NADPH) 0.0001 M, IC50(Phenobarbital) 0.0008 M
  - 1-Phenyl-1,2-propanedione + H+ + NADPH => Unknown + NADP+; tissue erythrocyte; inhibited by 2-Oxoglutarate; concentration(NADPH) 0.0001 M, concentration(1-Phenyl-1,2-propanedione) 5e-05 M, IC50(alpha-Ketoglutaric acid) 0.001 M
  - NADPH + 1-Phenyl-1,2-propanedione + H+ => Unknown + NADP+; tissue erythrocyte; inhibited by Indomethacin; concentration(NADPH) 0.0001 M, IC50(Indomethacin) 8e-05 M, concentration(1-Phenyl-1,2-propanedione) 5e-05 M
  - H+ + 1-Phenyl-1,2-propanedione + NADPH => Unknown + NADP+; tissue erythrocyte; inhibited by Ethacrynic acid; IC50(Ethacrynic acid) 3e-05 M, concentration(NADPH) 0.0001 M, concentration(1-Phenyl-1,2-propanedione) 5e-05 M
  - NADPH + H+ + 1-Phenyl-1,2-propanedione => Unknown + NADP+; tissue erythrocyte; inhibited by Rutin; rate law Uncompetitive inhibition; pH 6.4, 25 °C; concentration(NADPH) 0.0001 M, concentration(1-Phenyl-1,2-propanedione) 5e-05 M, Ki(Rutin) 2.23e-05 M, IC50(Rutin) 8e-05 M
  - 1-Phenyl-1,2-propanedione + NADPH + H+ => NADP+ + Unknown; tissue erythrocyte; inhibited by Dicumarol; rate law Uncompetitive inhibition; pH 6.4, 25 °C; concentration(NADPH) 0.0001 M, Ki(Dicumarol) 1.9e-07 M, IC50(Dicumarol) 8e-07 M, concentration(1-Phenyl-1,2-propanedione) 5e-05 M
  - 1-Phenyl-1,2-propanedione + H+ + NADPH => Unknown + NADP+; tissue erythrocyte; inhibited by Zn2+; concentration(NADPH) 0.0001 M, concentration(1-Phenyl-1,2-propanedione) 5e-05 M, IC50(Zn2+) 0.0003 M
  - H+ + NADPH + 1-Phenyl-1,2-propanedione => NADP+ + Unknown; tissue erythrocyte; inhibited by Cd2+; IC50(Cd2+) 0.0003 M, concentration(NADPH) 0.0001 M, concentration(1-Phenyl-1,2-propanedione) 5e-05 M
  - NADPH + 1-Phenyl-1,2-propanedione + H+ => NADP+ + Unknown; tissue erythrocyte; inhibited by Hg2+; concentration(1-Phenyl-1,2-propanedione) 5e-05 M, concentration(NADPH) 0.0001 M, IC50(Hg2+) 6e-08 M
  - H+ + NADPH + 1-Phenyl-1,2-propanedione => NADP+ + Unknown; tissue erythrocyte; inhibited by Propanoate; concentration(NADPH) 0.0001 M, IC50(Propionic acid) 0.0003 M, concentration(1-Phenyl-1,2-propanedione) 5e-05 M
  - 1-Phenyl-1,2-propanedione + NADPH + H+ => Unknown + NADP+; tissue erythrocyte; inhibited by 6-Carboxylpterin; concentration(NADPH) 0.0001 M, concentration(1-Phenyl-1,2-propanedione) 5e-05 M, IC50(6-Carboxylpterin) 3e-05 M
  - H+ + 1-Phenyl-1,2-propanedione + NADPH => NADP+ + Unknown; tissue erythrocyte; inhibited by N-Acetylserotonin; rate law Competitive inhibition; pH 6.4, 25 °C; Km(1-Phenyl-1,2-propanedione) 2.11e-05 ± 1e-06 M, IC50(N-Acetylserotonin) 5e-07 M, concentration(NADPH) 0.0001 M, Vmax 0.000575 ± 1.167e-05 mol s^-1 g^-1, concentration(1-Phenyl-1,2-propanedione) 5e-05 M
Rattus norvegicus: sepiapterin reductase (EC 1.1.1.153), Spr (P18297). Source: Sepiapterin reductase exhibits a NADPH-dependent dicarbonyl reductase activity (PMID 6200109).
  - 1-Phenyl-1,2-propanedione + H+ + NADPH => NADP+ + Unknown; tissue erythrocyte; rate law Michaelis-Menten; pH 6.4, 25 °C; concentration(NADPH) 0.0001 M, Vmax/Km(1-Phenyl-1,2-propanedione) 26.83 l g^-1 s^-1, Km(1-Phenyl-1,2-propanedione) 2.18e-05 M, Vmax 0.000585 mol s^-1 g^-1